# The Sec61-binding Cytotoxin, Ipomoeassin F (Ipomoeassin) Family (TC 8.C.10)

Transporter Classification Database family. Class 8: Accessory Factors Involved in Transport; subclass 8.C: Non-ribosomally synthesized toxins that target channels and carriers.

The Sec61-binding Cytotoxin, Ipomoeassin F (Ipomoeassin) Family Ipomoeassin F is a potent natural cytotoxin that inhibits growth of many tumor cell lines with single-digit nanomolar potency. Zong et al. 2019 used chemical proteomics to identify Sec61α (protein transport protein Sec61 subunit alpha isoform 1), the pore-forming subunit of the Sec61 protein translocon, as a direct binding partner of ipomoeassin F in living cells. The interaction is specific and strong enough to survive lysis conditions, enabling a biotin analogue of ipomoeassin F to pull down Sec61α from live cells, yet it is also reversible. Sec61α forms the central subunit of the ER protein translocation complex, and the binding of ipomoeassin F results in selective inhibition of protein translocation in vitro and in vivo. Ipomoeassin F thus represents a plant-derived, carbohydrate-based member of a novel structural class (Zong et al. 2019).